H1-2: pathway-derived functional interactions
Reactome functional interaction network. Organism: Homo sapiens.

H1-2 is acted on by [expression control] ETS1, JUND, KAT2A, POU2F2, SIN3A, SMARCA4, SMARCB1, TAF7, TCF12.